Organism: Bartonella bacilliformis (strain ATCC 35685 / KC583 / Herrer 020/F12,63)

Member: Probable chorismate pyruvate-lyase, gene ubiC (BARBAKC583_0971), UniProt A1UTE7, EC 4.1.3.40
  chorismate = 4-hydroxybenzoate + pyruvate [RHEA:16505]
  Location: Cytoplasm
  Evidence for the pathway: by sequence model
Member: Ubiquinone/menaquinone biosynthesis C-methyltransferase UbiE, gene ubiE (BARBAKC583_1347), UniProt A1UUE1, EC 2.1.1.163, 2.1.1.201
  a 2-demethylmenaquinol + S-adenosyl-L-methionine = a menaquinol + S-adenosyl-L-homocysteine + H(+) [RHEA:42640]
  a 2-methoxy-6-(all-trans-polyprenyl)benzene-1,4-diol + S-adenosyl-L-methionine = a 5-methoxy-2-methyl-3-(all-trans-polyprenyl)benzene-1,4-diol + S-adenosyl-L-homocysteine + H(+) [RHEA:28286]
  Function: Methyltransferase required for the conversion of demethylmenaquinol (DMKH2) to menaquinol (MKH2) and the conversion of 2-polyprenyl-6-methoxy-1,4-benzoquinol (DDMQH2) to 2-polyprenyl-3-methyl-6-methoxy-1,4-benzoquinol (DMQH2).
  Evidence for the pathway: by sequence model
Member: Ubiquinone biosynthesis O-methyltransferase, gene ubiG (BARBAKC583_0369), UniProt A1URT5, EC 2.1.1.222, 2.1.1.64
  a 3-demethylubiquinol + S-adenosyl-L-methionine = a ubiquinol + S-adenosyl-L-homocysteine + H(+) [RHEA:44380]
  a 3-(all-trans-polyprenyl)benzene-1,2-diol + S-adenosyl-L-methionine = a 2-methoxy-6-(all-trans-polyprenyl)phenol + S-adenosyl-L-homocysteine + H(+) [RHEA:31411]
  Evidence for the pathway: by sequence model

Pathway: ubiquinone biosynthesis (cofactor biosynthesis) in Bartonella bacilliformis (strain ATCC 35685 / KC583 / Herrer 020/F12,63).
